Fullerenes
Homo sapiens, Comparative Toxicogenomics Database, MeSH D037741

Fullerenes analog results in increased expression of mRNA:
- C5, CASP4, CD55, COLEC12, FN1, HMOX1, IFNA1, IFNGR1, IKBKB, IL10, IL1A, IL1R1, IL1RAP, IL37, IL6, IRAK1, IRF1, LY96, MAPK14, MAPK8, MIF, MYD88, NFKB1, NFKB2, SERPINE1, TGFB1, TLR3, TLR6 (PMID 22342292)

Fullerenes analog affects the expression of mRNA:
- CASP1, CHUK, IFNGR2, IL1B, IL36R, NLRC4, TOLLIP, TRAF6 (PMID 22342292)

Fullerenes analog results in increased phosphorylation of protein:
- MAPK1, MAPK14, MAPK3, NFKBIA (PMID 22342292)

Fullerenes analog results in decreased expression of mRNA:
- CCL2, IRAK2 (PMID 22342292)

Interactions in context:
- Fullerenes analog inhibits the reaction [Isoflurophate results in decreased activity of ACHE protein] (PMID 20888407)
- Fullerenes analog inhibits the reaction [Paraoxon results in decreased activity of ACHE protein] (PMID 20888407)
- NFKBIA protein inhibits the reaction [Fullerenes analog results in increased phosphorylation of MAPK14 protein] (PMID 22342292)

Effects on cell and tissue processes:
- Fullerenes results in decreased cell population proliferation, in T-Lymphocytes, Cell Line (PMID 25172299)
